Possible Homo sapiens genes, matched automatically to the figure's text: LHX9, SOX8, SOX3, DHX37, DHH, SRY, SOX9, GATA4, WT1, EMX2, ZFPM2, AMH, FGF9, FGFR2, WNT4, PBX1, LEF1, NR2F2, CTNNB1, ZNRF3, FOXL2
Possible Mus musculus genes, matched automatically to the figure's text: Lhx9, Sox8, Sox3, Dhx37, Dhh, Sry, Sox9, ap, Gata4, Wt1, Emx2, Zfpm2, Amh, Fgf9, Fgfr2, Wnt4, Pbx1, Lef1, Nr2f2, Ctnnb1, Znrf3, Nr0b1, Foxl2

Caption: Timeline of genes involved in gonadal development. Genes shown are known to play a role in sex-specific gonadal development in human and mice. Testis-related genes (blue) and ovary-related genes (pink) represent a regulatory pathway which leads to Sertoli and granulosa cell development, respectively. The orange arrows represent an antagonistic action. Interactions that are postulated but unproven are indicated with (?). The ectopic gonadal expression of Sox3 (represented by red dotted line) induces testis differentiation by upregulating Sox9 in a similar way to Sry.
Paper: Disorders of Sex Development—Novel Regulators, Impacts on Fertility, and Options for Fertility Preservation. Nathalia Lisboa Gomes, et al. Int J Mol Sci. 2020 Apr;21(7):2282. PMC7178030, F1
Pathway figure: Timeline of genes involved in gonadal development
